MNXR144552: CDP-diacylglycerol--serine O-phosphatidyltransferae, yeast-specific, mitochondrial

Reaction: 100 CMP + Phosphatidylglycerophosphate = 100 sn-glycerol 3-phosphate + CDP-diacylglycerol
Not balanced or not checked.
Compounds:
- CMP (MNXM1103302; chebi:60377), C9H12N3O8P, charge -2, SMILES NC1=NC(=O)N([C@@H]2O[C@H](COP(=O)([O-])[O-])[C@@H](O)[C@H]2O)C=C1
- Phosphatidylglycerophosphate (MNXM740943; seedM:cpd11454), C8H11O13P2*2, charge -3, SMILES [*]C(=O)OC[C@H](COP(=O)([O-])OC[C@@H](O)COP(=O)([O-])[O-])OC([*])=O
- sn-glycerol 3-phosphate (MNXM66; chebi:57597), C3H7O6P, charge -2, SMILES O=P([O-])([O-])OC[C@H](O)CO
- CDP-diacylglycerol (MNXM732256; seedM:cpd11427), C14H17N3O15P2*2, charge -2, SMILES [*]C(=O)OC[C@H](COP(=O)([O-])OP(=O)([O-])OC[C@H]1O[C@@H](N2C=CC(N)=NC2=O)[C@H](O)[C@@H]1O)OC([*])=O

The same reaction in each source database:
- ModelSEED rxn05268 (CDP-diacylglycerol--serine O-phosphatidyltransferae, yeast-specific, mitochondrial; CDP-diacylglycerol--serine O-phosphatidyltransferae, yeast-specific; CDPDGPm_SC): Glycerol-3-phosphate + 0.01 CDP-diacylglycerol = CMP + H+ + 0.01 Phosphatidylglycerophosphate
